Reaction: 2 N-acetyl-D-glucosamine + sulfate + Keratan sulfate II (core 2-linked), degradation product 5 = Keratan sulfate II (core 4-linked), degradation product 3 + 3 H2O
Not balanced or not checked.
Compounds:
- N-acetyl-D-glucosamine (MNXM1105935; chebi:506227), C8H15NO6, charge 0, SMILES CC(=O)N[C@H]1C(O)O[C@H](CO)[C@@H](O)[C@@H]1O
- sulfate (MNXM58; chebi:16189), O4S, charge -2, SMILES O=S(=O)([O-])[O-]
- Keratan sulfate II (core 2-linked), degradation product 5 (MNXM6304; biggM:ksii_core2_deg5)
- Keratan sulfate II (core 4-linked), degradation product 3 (MNXM8810; biggM:ksii_core4_deg3)
- H2O (WATER; mnx:WATER), H2O, charge 0, SMILES [H]O[H]

The same reaction in each source database:
- BiGG: 2 N-Acetyl-D-glucosamine + H+ + Keratan sulfate II (core 2-linked), degradation product 5 + Sulfate = 3 H2O H2O + Keratan sulfate II (core 4-linked), degradation product 3

Names: Beta-N-acetylhexosaminidase A, lysosomal

Source identifiers: BiGG NACHEXA22ly
MetaNetX MNXR101849
